Reduction, Neuronal synaptic inhibition leads to Generation, Amplified excitatory postsynaptic potential (EPSP)
Key event relationship 683, AOP-Wiki
Upstream event: Reduction, Neuronal synaptic inhibition
Downstream event: Generation, Amplified excitatory postsynaptic potential (EPSP)

Taxa (evidence): rat (high), human (high)

Part of:
- Binding to the picrotoxin site of ionotropic GABA receptors leading to epileptic seizures in adult brain (AOP 10)

Description:
GABAA receptors mediate two distinct forms of inhibition, phasic and tonic. The first consists of fast inhibitory postsynaptic potentials (IPSPs), regulating point-to-point communication between neurons. The second consists of a persistent inhibitory conductance that plays a crucial role in regulating the membrane potential and network excitability (Farrant and Nusser 2005). In the case of phasic inhibition, synaptic GABAA receptors, facing presynaptic release sites, are activated by a brief exposure to a high concentration of GABA released by exocytosis of presynaptic vesicles. Once released, GABA diffuses throughout the neuropil before being taken up by selective plasma membrane transporters, which contribute to the clearance of the neurotransmitter (Cherubini and Conti 2001). In the case of tonic inhibition, extrasynaptic GABAA receptors, localized away from the synapses, are persistently exposed to low concentration of “ambient” GABA.
Fast inhibitory neurotransmission in the mammalian central nervous system (CNS) is mediated primarily by the neurotransmitters GABA and glycine. Glycine is predominantly used in the spinal cord and the brain stem, whereas GABA is more commonly used in the brain (Jentsch et al. 2002). As the dominant charge carrier through GABA-A receptors, chloride is directly implicated in the efficacy of fast neuronal synaptic inhibition (Prescott 2014). The binding of GABA to GABAA receptors opens intrinsic anion channels, which leads to a Cl− influx that hyperpolarizes the neuron and thereby inhibits postsynaptic neuronal activity in the adult CNS (Jentsch et al. 2002). Neurons communicate through action potentials along their axons, and those action potentials are electrical events that depend on the movements of ions, particularly sodium and potassium, across the neuronal cell membrane (Jefferys 2010). Postsynaptic conductance changes and the potential changes that accompany them alter the probability that an action potential will be produced in the postsynaptic cell. Postsynaptic potentials (PSPs) are called excitatory (or EPSPs) if they increase the likelihood of a postsynaptic action potential occurring, and inhibitory (or IPSPs) if they decrease this likelihood (Purves et al. 2001). Given that most neurons receive inputs from both excitatory and inhibitory synapses, it is important to understand more precisely the mechanisms that determine whether a particular synapse excites or inhibits its postsynaptic partner. In order to generate large EPSPs underlying depolarization shift (cause of interictal spike discharge or epileptic seizure), the normal small EPSPs must be amplified (Dichter and Ayala 1987). Blocking of chloride channel by non-competitive blockers at the picrotoxin convulsant site on GABAA receptors reduces IPSPs or increases the probability of firing of the neuron, causing an enhancement of excitatory postsynaptic action potentials (EPSPs) (Dichter and Ayala 1987).

Biological plausibility:
Seizure often involves the reorganizations occurring around the synapse that are extremely diverse and complex. What could be the functional consequences of synaptic reorganization? The hypotheses are admittedly very speculative, since we do not know the role of each parameter under physiological conditions. Very importantly, a drastic alteration of one parameter (e.g., the loss or reduction of GABAergic inhibition, or its transformation into excitation) may be without any functional impact (Bernard 2012). This is a key concept derived from the work of Prinz et al. (2004) performed in the stomatogastric system of the lobster, which has led to the concept that there are multiple solutions to a given biological problem. The stomatogastric system, which generates a rhythm vital for the animal, is composed of three nuclei connected to each other via different neurotransmitter systems. Knowing the types of channels expressed by the neurons in each nuclei and the type of connections, the researchers built a computer model in which each parameter (amplitude of the ionic current, strength of the connection) could take any biologically realistic value. They varied all the parameters, and selected the sets of parameters that produced the same rhythm recorded in vivo. They found that there are countless possible solutions, which produce the same behavior at the network level. Importantly, they also found that the system is “resistant” even if one type of channel is not expressed, or if a connection between two nuclei is missing. Further, the values taken by a given parameter (among the sets of solutions) match the biological variability (Schulz et al. 2007; Marder and Goaillard 2006). That is, the variability of a given parameter measured in a biological system (e.g. amplitude of GABAA receptor-mediated currents) may just reflect the different solutions that enable networks to function adequately. One might therefore consider that all the modifications occurring in epileptic networks may simply constitute the expression of another set of “solutions” to perform normal physiological function. Seizures are, after all, very infrequent events, which suggests that most of the time the system can cope with various parameters permutations without engaging in abnormal activity.
Nevertheless, important functional changes in epilepsy appear to stem from some of the synaptic modifications identified so far, including interictal activity (Bernard 2012). A shift to a depolarizing action in a minority of cells may be sufficient to favor the occurrence of interictal spikes (Cohen et al. 2002). Interictal-like activity appears very early after the initial insult in experimental models, and precedes (by days) and even predicts the appearance of the chronic phase of epilepsy defined by recurrent seizures (El-Hassar et al. 2007; Williams et al. 2009; White et al. 2010). Using a crude model of hippocampal circuitry, El-Hassar et al. (2007) have tried to determine the conditions sufficient for the genesis of interictal spikes. Many different solutions exist, which include decreased dendritic GABAergic inhibition and increased glutamatergic excitation (El-Hassar et al. 2007), in a range of values found experimentally (El-Hassar et al. 2007). This model does not explain why interictal activity is not permanent in vivo, but suggests clues regarding its underlying mechanisms. Since interictal activity is rarely encountered in non-epileptic individuals, it has been proposed that it is pathological. Studies performed in vitro suggest that interictal-like activity can produce long-term potentiation of synapses, thus contributing to the construction of hyperexcitable networks (Dzhala and Staley 2003). The presence of interictal-like activity during the earliest stages of epileptogenesis may not only constitute biomarkers for at-risk patients, but also one core mechanism of epileptogenesis (El-Hassar et al. 2007; Williams et al. 2007; White et al. 2010). One study performed in patients with temporal lobe epilepsy suggests that the size of the epileptogenic zone increases with the duration of epilepsy (Bartolomei et al. 2008). The brain regions outside the epileptogenic zone (i.e. the irritative zone) are often characterized by the presence of interictal spikes. Some of these regions become part of the epileptogenic zone as epilepsy evolves in time (Bartolomei et al. 2008). It is therefore tempting to propose that interictal spikes participate in the transformation of the irritative regions into epileptic ones.

Empirical evidence:
There are numerous studies that reported the linkage between inhibitory postsynaptic potential (IPSP) reductions and enhanced excitatory postsynaptic potentials (EPSPs). For instance, Li et al. (1999) examined synaptic potentials of neurons in inferior colliculus (IC) cortex slice and the roles of GABA and glutamate receptors in generating these potentials. Using a GABAA antagonist, they blocked IPSPs and paired pulse inhibition of EPSPs (leading to amplified EPSPs) in the electrical stimulation of the IC commissure that elicited only IPSPs (10% of cells), only EPSPs (51%), or both (38%).

Uncertainties and inconsistencies:
A synapse involves three compartments: the presynaptic terminal, the postsynaptic site, and the glial cell processes surrounding them. Many features of the synapse can be modified. The number of synapses established by a given neuron on its targets can decrease (“pruning” or death of the presynaptic neuron) or increase (sprouting, neosynaptogenesis). The properties of the presynaptic terminal can be changed (release probability, neurotransmitter concentration in vesicles, control by presynaptic receptors). On the postsynaptic site, the number, subunit composition, and function (e.g., phosphorylation, anchoring) of the receptors can be changed. Finally, alterations at the glial cell level may affect the environment of the synapse and its function (neurotransmitter uptake, energy supply to neurons, etc.). See Bernard (2012) for a detailed review on the state of our current knowledge regarding the time-dependent reorganizations of GABAergic circuits at the synaptic level during epileptogenesis and a discussion on the possible functional consequences of these alterations (particularly on the fate of GABAergic circuits).
With respect to the cause of EPSP amplification, there exist at least four mechanisms other than the withdrawal or reduction of inhibition in the epileptic foci of normal CNS (Dichter and Ayala 1987): (i) frequency potentiation of EPSPs, (ii) changes in the space constant of the dendrites (or spines) of the postsynaptic neuron, (iii) activation of the NMDA receptor as the cell depolarizes as a result of a reduction in voltage-dependent block of the receptor by Mg2+, and (iv) potentiation by neuromodulators that are released during the ID (for example, norepinephrine, somatostatin, and acetylcholine). In addition to direct increases in excitatory synaptic efficacy, the depolarizing effects of EPSPs can be supplemented by several voltage-dependent intrinsic currents that exist in CNS neurons. These include slowly inactivating Na+ and Ca2+ currents and a large, transient Ca2+ current that is likely to be responsible for Ca2+-dependent action potentials.
The above synaptic modifications and diverse causes of EPSP amplification constitute the uncertainty factors for the relationship between reduced IPSPs and amplification of EPSPs at the affected GABAergic neurons.

Quantitative understanding:
Is it known how much change in the first event is needed to impact the second? Inhibitory presynaptic neurons release neurotransmitters that then bind to the postsynaptic receptors; this induces a postsynaptic conductance change as ion channels open or close. An electric current that changes the postsynaptic membrane potential to create a more negative postsynaptic potential is generated. Depolarization can also occur due to an IPSP if the reverse potential is between the resting threshold and the action potential threshold.
Are there known modulators of the response-response relationships? Yes. See Bernard (2012) for discussion on synaptic modifications and consequent functional alterations in epilepsy.
Are there models or extrapolation approaches that help describe those relationships? Yes. See Prinz et al. (2004) and El-Hassar et al. (2007) for details and above for brief descriptions.

Taxonomic applicability:
El-Hassar et al. (2007) and Li et al. (1999) provided evidence for rat whereas Bartolomei et al. (2008) reported evidence for human.

References:
Bartolomei F, Chauvel P, Wendling F. 2008. Epileptogenicity of brain structures in human temporal lobe epilepsy: a quantified study from intracerebral EEG. Brain. 131:1818–30.
Bernard C. 2012. Alterations in synaptic function in epilepsy. In: Noebels JL, Avoli M, Rogawski MA, et al. (Eds), Jasper's Basic Mechanisms of the Epilepsies [Internet]. 4th edition. Bethesda (MD): National Center for Biotechnology Information (US); Website: http://www.ncbi.nlm.nih.gov/books/NBK98161/.
Cherubini E, Conti F. 2001. Generating diversity at GABAergic synapses. Trends Neurosci. 24:155–162
Cohen I, Navarro V, Clemenceau S, Baulac M, Miles R. 2002. On the origin of interictal activity in human temporal lobe epilepsy in vitro. Science. 298:1418–21.
Cossart R, et al. 2001. Dendritic but not somatic GABAergic inhibition is decreased in experimental epilepsy. Nat Neurosci. 4:52–62.
Dichter MA, Ayala GF. 1987. Cellular mechanisms of epilepsy: A status report. Science 237:157-64.
Dzhala VI, Staley KJ. 2003. Transition from interictal to ictal activity in limbic networks in vitro. J Neurosci. 23:7873–80.
El-Hassar L, et al. 2007. Cell domain-dependent changes in the glutamatergic and GABAergic drives during epileptogenesis in the rat CA1 region. J Physiol. 578:193–211.
Farrant M, Nusser Z. 2005. Variations on an inhibitory theme: phasic and tonic activation of GABA(A) receptors. Nat Rev Neurosci. 6:215–29.
Jefferys JGR. 2010. Advances in understanding basic mechanisms of epilepsy and seizures. Seizure 19:638–46.
Jentsch TJ, Stein V, Weinreich F, Zdebik AA. 2002 Molecular Structure and Physiological Function of Chloride Channels. Physiol Rev. 82(2):503-68.
Li Y, Evans MS, Faingold CL. 1999. Synaptic response patterns of neurons in the cortex of rat inferior colliculus. Hear Res. 137(1-2):15-28.
Marder E, Goaillard JM. 2006. Variability, compensation and homeostasis in neuron and network function. Nat Rev Neurosci. 7:563–74.
Prescott SA. 2014. Chloride channels. In: Jaeger D and Jung R (Eds.), Encyclopedia of Computational Neuroscience, Springer, New York, 2014. pp.1-4.
Prinz AA, Bucher D, Marder E. 2004. Similar network activity from disparate circuit parameters. Nat Neurosci. 7:1345–52.
Purves D, Augustine GJ, Fitzpatrick D, et al. (Eds). 2001. Chapter 7. Neurotransmitter Receptors and Their Effects. In: Neuroscience (2nd edition). Sunderland (MA): Sinauer Associates. Website: http://www.ncbi.nlm.nih.gov/books/NBK10799/
Schulz DJ, Goaillard JM, Marder EE. 2007. Quantitative expression profiling of identified neurons reveals cell-specific constraints on highly variable levels of gene expression. Proc Natl Acad Sci USA. 104:13187–91.
White A, et al. 2010. EEG spike activity precedes epilepsy after kainate-induced status epilepticus. Epilepsia. 51:371–83.
Williams PA, et al. 2009. Development of spontaneous recurrent seizures after kainate-induced status epilepticus. J Neurosci. 29:2103–12.